MNXR155024: reaction in the MetaNetX namespace

Reaction: 2-phenylacetaldehyde (MNXM473) + NH4(+) (MNXM729302) + H2O2 (MNXM732620) = 2-phenylethylamine (MNXM660) + O2 (MNXM735438)
Not balanced or not checked.
Compounds:
- 2-phenylacetaldehyde (MNXM473; chebi:16424), C8H8O, charge 0, SMILES O=CCC1=CC=CC=C1
- NH4(+) (MNXM729302; chebi:28938), H4N, charge 1, SMILES [H][N+]([H])([H])[H]
- H2O2 (MNXM732620; chebi:16240), H2O2, charge 0, SMILES [H]OO[H]
- 2-phenylethylamine (MNXM660; chebi:225237), C8H12N, charge 1, SMILES [NH3+]CCC1=CC=CC=C1
- O2 (MNXM735438; chebi:15379), O2, charge 0, SMILES O=O

The same reaction in each source database:
- BiGG CAOPTT: Hydrogen peroxide + Ammonium + Phenylacetaldehyde = O2 O2 + Phenethylamine
